# asnV

Organism: Escherichia coli K-12 MG1655
Source: RegulonDB 14.5
Location: 2062260-2062335, forward strand
Promoter sequences: the transcription start is the capital letter

Genes in order:
1. asnV (b1989): tRNA-Asn(GUU)

Transcription units:
- asnV, from promoter asnVp (sigma70), start -8 from asnV, sequence caaaaaaatgcatttcaccctttgacatcaccatgcactgccattaatatgcgccccgttCacacgattcctctgtagttc. Strong evidence, PMID 12000793.
